Biosynthesis of linaclotide in Escherichia coli

Organism: Escherichia coli (NCBI taxon 562)
Biosynthetic class: ribosomal, RiPP
Locus: M18346.1
Annotation: completeness unknown, quality questionable.

Compounds
- linaclotide: C59H79N15O21S6, 1525.3899 Da; SMILES C[C@H]1C(=O)N[C@H]2CSSC[C@H]3C(=O)N[C@H](C(=O)N[C@H](C(=O)N[C@@H](CSSC[C@H](NC(=O)CNC(=O)[C@@H](NC2=O)[C@@H](C)O)C(=O)N[C@@H](CC4=CC=C(C=C4)O)C(=O)O)C(=O)N[C@@H](CSSC[C@@H](C(=O)N3)N)C(=O)N[C@H](C(=O)N5CCC[C@H]5C(=O)N1)CC(=O)N)CC6=CC=C(C=C6)O)CCC(=O)O; database ids pubchem:16158208

Genes, in cluster order
- AAA23730.1 (72 aa, + strand)

References: PMID 2643580